Pathway figure: TGFB Promotes Metabolic Reprogramming in Lung Fibroblasts via mTORC1-dependent ATF4 Activation
Paper: TGF-β Promotes Metabolic Reprogramming in Lung Fibroblasts via mTORC1-dependent ATF4 Activation. Erin M. O’Leary, et al. Am J Respir Cell Mol Biol. 2020 Nov;63(5):601-612. PMC7605163, F6
Automatic matches of the figure's words to Homo sapiens gene names (unchecked): ATF4, PSAT1, PSPH, PHGDH

Caption: TGF-β activates mTORC1-dependent metabolic reprogramming in lung fibroblasts. TGF-β activates mTORC1, which promotes cellular glucose usage in lung fibroblasts. mTORC1 also promotes biosynthetic reprogramming by upregulating the enzymes of the serine–glycine synthesis pathway, which convert the glycolytic intermediate 3-phosphoglycerate (3-PG) to glycine, the most abundant amino acid in collagen protein. mTORC1 is required for ATF4 induction downstream of TGF-β. Glycolytic reprogramming occurs independent of ATF4.
